A biochemical reaction

## Equation
(3S)-Citramalyl-CoA <=> Itaconyl-CoA + H2O

## Compounds
H2O (C00001, H2O)
Itaconyl-CoA (C00531, C26H40N7O19P3S)
(3S)-Citramalyl-CoA (C01011, C26H42N7O20P3S)

## Substrate-product pairs
Itaconyl-CoA / (3S)-Citramalyl-CoA (RC00730)

## Pathways
C5-Branched dibasic acid metabolism (map00660)
Metabolic pathways (map01100)

Name of this reaction: (3S)-citramalyl-CoA hydro-lyase (itaconyl-CoA-forming)
KEGG reaction R02491

## Enzymes
itaconyl-CoA hydratase (EC 4.2.1.56)

## Orthologs
itaconyl-CoA hydratase (ich-Y, K18290)
itaconyl-CoA hydratase / mesaconyl-C4 CoA hydratase (ich-P, K18291)
